Reaction: CO2 (MNXM13) + propanoyl phosphate (MNXM1499) + H2O (WATER) = 2-oxobutanoate (MNXM159) + O2 (MNXM735438) + phosphate (MNXM9)
Not balanced or not checked.
Compounds:
- CO2 (MNXM13; chebi:16526), CO2, charge 0, SMILES O=C=O
- propanoyl phosphate (MNXM1499; chebi:58933), C3H5O5P, charge -2, SMILES CCC(=O)OP(=O)([O-])[O-]
- H2O (WATER; mnx:WATER), H2O, charge 0, SMILES [H]O[H]
- 2-oxobutanoate (MNXM159; chebi:16763), C4H5O3, charge -1, SMILES CCC(=O)C(=O)[O-]
- O2 (MNXM735438; chebi:15379), O2, charge 0, SMILES O=O
- phosphate (MNXM9; chebi:43474), HO4P, charge -2, SMILES [H]OP(=O)([O-])[O-]

The same reaction in each source database:
- ModelSEED: O2 + Phosphate + 2-Oxobutyrate = H2O + CO2 + Propionyl phosphate

Names: 2-oxobutanoate:oxygen 2-oxidoreductase (phosphorylating); R00993
EC numbers: 1.2.3.-
Source identifiers: ModelSEED rxn12823
MetaNetX MNXR147114
